DYRK1B: innate immunity interactions
Curated in InnateDB. Organism: Homo sapiens.

DYRK1B interacts with RANBP9 (physical association). anti bait coimmunoprecipitation, PMID 14500717; affinity chromatography technology, PMID 14500717
DYRK1B physically interacts with MAPK14 (physical interaction). anti tag coimmunoprecipitation, kidney cell line, PMID 12384504; enzymatic study, PMID 10910078
MAP2K3 physically interacts with DYRK1B (physical interaction). coimmunoprecipitation, kidney cell line, PMID 12384504
MAPK11 physically interacts with DYRK1B (physical interaction). anti tag coimmunoprecipitation, kidney cell line, PMID 12384504
Phosphorylation of DYRK1B by MAPK1 (phosphorylation reaction; MAPK1 as enzyme, DYRK1B as enzyme target). protein kinase assay, PMID 10910078